CellML model, repository JANNA17/MASTER2026: A computational model on the modulation of mitogen-activated protein kinase (MAPK) and Akt pathways in heregulin-induced ErbB signalling

Publication: PMID 12691603

This version of the model has been checked in COR and OpenCell and it runs to replicate the published results. The units have been checked and they are consistent.
ABSTRACT: ErbB tyrosine kinase receptors mediate mitogenic signal cascade by binding a variety of ligands and recruiting the different cassettes of adaptor proteins. In the present study, we examined heregulin (HRG)-induced signal transduction of ErbB4 receptor and found that the phosphatidylinositol 3'-kinase (PI3K)-Akt pathway negatively regulated the extracellular signal-regulated kinase (ERK) cascade by phosphorylating Raf-1 on Ser(259). As the time-course kinetics of Akt and ERK activities seemed to be transient and complex, we constructed a mathematical simulation model for HRG-induced ErbB4 receptor signalling to explain the dynamics of the regulation mechanism in this signal transduction cascade. The model reflected well the experimental results observed in HRG-induced ErbB4 cells and in other modes of growth hormone-induced cell signalling that involve Raf-Akt cross-talk. The model suggested that HRG signalling is regulated by protein phosphatase 2A as well as Raf-Akt cross-talk, and protein phosphatase 2A modulates the kinase activity in both the PI3K-Akt and MAPK (mitogen-activated protein kinase) pathways.
The original paper reference is cited below:
A computational model on the modulation of mitogen-activated protein kinase (MAPK) and Akt pathways in heregulin-induced ErbB signalling, Mariko Hatakeyama, Shuhei Kimura, Takashi Naka, Takuji Kawasaki, Noriko Yumoto, Mio Ichikawa, Jae-Hoon Kim, Kazuki Saito, Mihoro Saeki, Mikako Shirouzu, Shigeyuki Yokoyama, and Akihiko Konagaya, 2003, The Biochemical Journal, 373, 451-463. PubMed ID: 12691603

Component PI3K
  values: kf1 = 0.0012 second order rate constant, kb1 = 0.00076 first order rate constant, kf2 = 0.01 second order rate constant, kb2 = 0.1 first order rate constant, kf3 = 1 first order rate constant, kb3 = 0.01 first order rate constant, kf34 = 0.001 first order rate constant, kb34 = 0 first order rate constant, V4 = 62.5 flux, k4 = 50 nM, kf5 = 0.1 second order rate constant, kb5 = 1 first order rate constant, kf6 = 20 first order rate constant, kb6 = 5 first order rate constant, kf7 = 60 second order rate constant, kb7 = 546 first order rate constant, kf8 = 2040 first order rate constant, kb8 = 15700 second order rate constant, kf9 = 40.8 first order rate constant, kb9 = 0 second order rate constant, V10 = 0.0154 flux, k10 = 340 nM, kf23 = 0.1 second order rate constant, kb23 = 2 first order rate constant, kf24 = 9.85 first order rate constant, kb24 = 0.0985 first order rate constant, kf25 = 45.8 first order rate constant, kb25 = 0.047 second order rate constant, V26 = 2620 flux, k26 = 3680 nM, R = 80 nM, Shc = 1000 nM, PI3K = 10 nM, HRG = 333 nM, R_HRG = 0 nM, R_HRG2 = 0 nM, Internalisation = 0 nM, RP = 0 nM, R_Shc = 0 nM, R_ShP = 0 nM, ShP = 0 nM, R_ShGS = 0 nM, ShGS = 0 nM, GS = 10 nM, R_PI3K = 0 nM, R_PI3Kstar = 0 nM, PI3Kstar = 0 nM, two = 2
  d(R)/dtime = (-kf1) * R * HRG + kb1 * R_HRG
  d(HRG)/dtime = (-kf1) * R * HRG + kb1 * R_HRG
  d(R_HRG)/dtime = kf1 * R * HRG - kb1 * R_HRG - two * (kf2 * R_HRG * R_HRG - kb2 * R_HRG2)
  d(R_HRG2)/dtime = kf2 * R_HRG * R_HRG - kb2 * R_HRG2 - (kf3 * R_HRG2 - kb3 * RP) + V4 * RP / (k4 + RP)
  d(RP)/dtime = kf3 * R_HRG2 - kb3 * RP - V4 * RP / (k4 + RP) - (kf5 * RP * Shc - kb5 * R_Shc) + kf8 * R_ShGS - kb8 * ShGS * RP - (kf23 * RP * PI3K - kb23 * R_PI3K) + kf25 * R_PI3Kstar - kb25 * RP * PI3Kstar - (kf34 * RP - kb34 * Internalisation)
  d(Internalisation)/dtime = kf34 * RP - kb34 * Internalisation
  d(R_Shc)/dtime = kf5 * RP * Shc - kb5 * R_Shc - (kf6 * R_Shc - kb6 * R_ShP)
  d(Shc)/dtime = -(kf5 * RP * Shc - kb5 * R_Shc) + V10 * ShP / (k10 + ShP)
  d(R_ShP)/dtime = kf6 * R_Shc - kb6 * R_ShP - (kf7 * R_ShP * GS - kb7 * R_ShGS)
  d(GS)/dtime = -(kf7 * R_ShP * GS - kb7 * R_ShGS) + kf9 * ShGS - kb9 * GS * ShP
  d(ShP)/dtime = kf9 * ShGS - kb9 * GS * ShP - V10 * ShP / (k10 + ShP)
  d(R_ShGS)/dtime = kf7 * R_ShP * GS - kb7 * R_ShGS - (kf8 * R_ShGS - kb8 * ShGS * RP)
  d(ShGS)/dtime = kf8 * R_ShGS - kb8 * ShGS * RP - (kf9 * ShGS - kb9 * GS * ShP)
  d(R_PI3K)/dtime = kf23 * RP * PI3K - kb23 * R_PI3K - (kf24 * R_PI3K - kb24 * R_PI3Kstar)
  d(PI3K)/dtime = -(kf23 * RP * PI3K - kb23 * R_PI3K) + V26 * PI3Kstar / (k26 + PI3Kstar)
  d(R_PI3Kstar)/dtime = kf24 * R_PI3K - kb24 * R_PI3Kstar - (kf25 * R_PI3Kstar - kb25 * RP * PI3Kstar)
  d(PI3Kstar)/dtime = kf25 * R_PI3Kstar - kb25 * RP * PI3Kstar - V26 * PI3Kstar / (k26 + PI3Kstar)
  RP_percent = 5 * (RP + R_PI3K + R_PI3Kstar + R_ShGS + R_Shc + R_ShP) / 2
  PI3K_percent = 10 * PI3Kstar
  ShP_percent = ShP / 10
Component RasGDPtoRasGTP
  values: RasGTP = 0 nM, kf11 = 0.222 first order rate constant, k11 = 0.181 nM, V12 = 0.289 flux, k12 = 0.0571 nM, RasGDP = 120 nM
  d(RasGDP)/dtime = (-kf11) * ShGS * RasGDP / (k11 + RasGDP) + V12 * RasGTP / (k12 + RasGTP)
  d(RasGTP)/dtime = kf11 * ShGS * RasGDP / (k11 + RasGDP) - V12 * RasGTP / (k12 + RasGTP)
  v11 = kf11 * ShGS * RasGDP / (k11 + RasGDP)
  v12 = V12 * RasGTP / (k12 + RasGTP)
Component RAF
  values: RAF_star = 0 nM, kf13 = 1.53 first order rate constant, k13 = 11.7 nM, kf14 = 0.00673 first order rate constant, k14 = 8.07 nM, E = 7 nM, RAF = 100 nM
  d(RAF)/dtime = kf14 * (Akt_PIPP + E) * RAF_star / (k14 + RAF_star) - kf13 * RasGTP * RAF / (k13 + RAF)
  d(RAF_star)/dtime = (-kf14) * (Akt_PIPP + E) * RAF_star / (k14 + RAF_star) + kf13 * RasGTP * RAF / (k13 + RAF)
  v13 = kf13 * RasGTP * RAF / (k13 + RAF)
  v14 = kf14 * (Akt_PIPP + E) * RAF_star / (k14 + RAF_star)
Component Akt
  values: Akt_PIPP = 0 nM, kf27 = 16.9 first order rate constant, k27 = 39.1 nM, V28 = 17000 flux, k28 = 9.02 nM, kf29 = 507 second order rate constant, kb29 = 234 first order rate constant, V30 = 20000 flux, k30 = 80000 nM, kf31 = 0.107 first order rate constant, k31 = 4.35 nM, V32 = 20000 flux, k32 = 80000 nM, kf33 = 0.211 first order rate constant, k33 = 12 nM, k16 = 2200 nM, k18 = 60 nM, P = 800 nM, PIP3 = 0 nM, Akt = 10 nM, Akt_PIP3 = 0 nM, Akt_PIP = 0 nM, PP2A = 11.4 nM, one = 1
  d(P)/dtime = V28 * PIP3 / (k28 + PIP3) - kf27 * PI3Kstar * P / (k27 + P)
  d(PIP3)/dtime = (-V28) * PIP3 / (k28 + PIP3) + kf27 * PI3Kstar * P / (k27 + P) - (kf29 * PIP3 * Akt - kb29 * Akt_PIP3)
  d(Akt)/dtime = -(kf29 * PIP3 * Akt - kb29 * Akt_PIP3)
  d(Akt_PIP3)/dtime = kf29 * PIP3 * Akt - kb29 * Akt_PIP3 - V30 * Akt_PIP3 / (k30 * (one + Akt_PIP / k32) + Akt_PIP3) + kf31 * PP2A * Akt_PIP / (k31 * (one + MEKP / k16 + MEKPP / k18 + Akt_PIPP / k33) + Akt_PIP)
  d(Akt_PIP)/dtime = V30 * Akt_PIP3 / (k30 * (one + Akt_PIP / k32) + Akt_PIP3) - kf31 * PP2A * Akt_PIP / (k31 * (one + MEKP / k16 + MEKPP / k18 + Akt_PIPP / k33) + Akt_PIP) - V32 * Akt_PIP / (k32 * (one + Akt_PIP3 / k30) + Akt_PIP) + kf33 * PP2A * Akt_PIPP / (k33 * (one + MEKP / k16 + MEKPP / k18 + Akt_PIP / k31) + Akt_PIPP)
  d(Akt_PIPP)/dtime = V32 * Akt_PIP / (k32 * (one + Akt_PIP3 / k30) + Akt_PIP) - kf33 * PP2A * Akt_PIPP / (k33 * (one + MEKP / k16 + MEKPP / k18 + Akt_PIP / k31) + Akt_PIPP)
  Akt_PIPP_percent = 10 * Akt_PIPP
Component MEK
  values: MEKPP = 0 nM, PP2A = 11.4 nM, MEKP = 0 nM, MEK = 120 nM, kf15 = 3.5 first order rate constant, k15 = 317 nM, kf16 = 0.058 first order rate constant, k16 = 2200 nM, kf17 = 2.9 first order rate constant, k17 = 317 nM, kf18 = 0.058 first order rate constant, k18 = 60 nM, k31 = 4.35 nM, k33 = 12 nM, one = 1
  d(MEK)/dtime = (-kf15) * RAF_star * MEK / (k15 * (one + MEKP / k17) + MEK) + kf16 * PP2A * MEKP / (k16 * (one + MEKPP / k18 + Akt_PIP / k31 + Akt_PIPP / k33) + MEKP)
  d(MEKP)/dtime = kf15 * RAF_star * MEK / (k15 * (one + MEKP / k17) + MEK) - kf16 * PP2A * MEKP / (k16 * (one + MEKPP / k18 + Akt_PIP / k31 + Akt_PIPP / k33) + MEKP) - kf17 * RAF_star * MEKP / (k17 * (one + MEK / k15) + MEKP) + kf18 * PP2A * MEKPP / (k18 * (one + MEKP / k16 + Akt_PIP / k31 + Akt_PIPP / k33) + MEKPP)
  d(MEKPP)/dtime = kf17 * RAF_star * MEKP / (k17 * (one + MEK / k15) + MEKP) - kf18 * PP2A * MEKPP / (k18 * (one + MEKP / k16 + Akt_PIP / k31 + Akt_PIPP / k33) + MEKPP)
  MEKPP_percent = 5 * MEKPP / 6
  v15 = kf15 * RAF_star * MEK / (k15 * (one + MEKP / k17) + MEK)
  v16 = kf16 * PP2A * MEKP / (k16 * (one + MEKPP / k18 + Akt_PIP / k31 + Akt_PIPP / k33) + MEKP)
  v17 = kf17 * RAF_star * MEKP / (k17 * (one + MEK / k15) + MEKP)
  v18 = kf18 * PP2A * MEKPP / (k18 * (one + MEKP / k16 + Akt_PIP / k31 + Akt_PIPP / k33) + MEKPP)
Component ERK
  values: MKP3 = 2.4 nM, ERK = 1000 nM, ERKP = 0 nM, ERKPP = 0 nM, kf19 = 9.5 first order rate constant, k19 = 146000 nM, kf20 = 0.3 first order rate constant, k20 = 160 nM, kf21 = 16 first order rate constant, k21 = 146000 nM, kf22 = 0.27 first order rate constant, k22 = 60 nM, one = 1
  d(ERK)/dtime = (-kf19) * MEKPP * ERK / (k19 * (one + ERKP / k21) + ERK) + kf20 * MKP3 * ERKP / (k20 * (one + ERKPP / k22) + ERKP)
  d(ERKPP)/dtime = kf21 * MEKPP * ERKP / (k21 * (one + ERK / k19) + ERKP) - kf22 * MKP3 * ERKPP / (k22 * (one + ERKP / k20) + ERKPP)
  d(ERKP)/dtime = kf19 * MEKPP * ERK / (k19 * (one + ERKP / k21) + ERK) - kf20 * MKP3 * ERKP / (k20 * (one + ERKPP / k22) + ERKP) - kf21 * MEKPP * ERKP / (k21 * (one + ERK / k19) + ERKP) + kf22 * MKP3 * ERKPP / (k22 * (one + ERKP / k20) + ERKPP)
  ERKPP_percent = ERKPP / 10
  v19 = kf19 * MEKPP * ERK / (k19 * (one + ERKP / k21) + ERK)
  v20 = kf20 * MKP3 * ERKP / (k20 * (one + ERKPP / k22) + ERKP)
  v21 = kf21 * MEKPP * ERKP / (k21 * (one + ERK / k19) + ERKP)
  v22 = kf22 * MKP3 * ERKPP / (k22 * (one + ERKP / k20) + ERKPP)